Relations of Homo sapiens KRT4 in Comparative Toxicogenomics Database, through Pathway Commons
Gene-to-gene relations here were derived automatically, often by joining two papers through a shared chemical. They need not mean that one gene acts on the other.

KRT4 has its expression controlled by PPARA [PMID 19710929].
KRT4 is affected by 1-chloro-2,4-dinitrobenzene; 17beta-estradiol [PMID 31614463, 36828454]; CGP 52608 [PMID 28238834]; N(alpha)-methyl-L-tryptophan [PMID 31054353]; N-Nitrosopyrrolidine [PMID 32234424]; O-methyleugenol [PMID 32234424]; aflatoxin B1 [PMID 32234424]; all-trans-retinoic acid [PMID 16249480, 23830798]; aristolochic acid A [PMID 33212167]; benzo[a]pyrene [PMID 27901495, 35870112]; beryllium sulfate [PMID 35679967]; bisphenol A [PMID 25181051, 29718440, 36828454]; cadmium atom [PMID 35301059]; cisplatin [PMID 16061661, 27392435]; cyclosporin A [PMID 33631201]; cylindrospermopsin [PMID 24921660]; fonofos [PMID 22847954]; glycidyl methacrylate [PMID 36641056]; methylmercury chloride [PMID 28001369]; nickel atom [PMID 24768652]; parathion [PMID 22847954]; pentane-2,3-dione [PMID 30710127]; perfluorooctane-1-sulfonic acid [PMID 32588087]; pirinixic acid [PMID 19710929]; poly(ethylene glycol) [PMID 24888373].
KRT4 is affected by propanal [PMID 26079696]; silicon dioxide [PMID 25351596, 25895662]; sodium arsenite [PMID 29301061]; sulforaphane [PMID 31838189]; terbufos [PMID 22847954]; valproic acid [PMID 29154799]; zearalenone [PMID 36828454].
KRT4 is in a complex with RORA.